MetR regulon
Variovorax paradoxus S110, RegPrecise 3

Biological process: Methionine biosynthesis
Effector: Homocysteine
Regulator family: LysR
Regulator locus tag: Vapar_3249
Regulog: MetR - Comamonadaceae
Regulator type: Transcription factor
Size: 2 genes in 2 operons
Method: comparative genomics reconstruction; positions are relative to the first gene's start codon

Regulated operons:
Operon metE
  Sites: ATGAATGAATTTCAA at -103 (score 4.6); TTTCGTTTGAATCAT at -72 (score 3.4)
  metE (Vapar_3248): 5-methyltetrahydropteroyltriglutamate--homocysteine methyltransferase (EC 2.1.1.14)
Operon metR
  Sites: ATGATTCAAACGAAA at -44 (score 3.4); TTGAAATTCATTCAT at -13 (score 4.6)
  metR (Vapar_3249): Homocysteine-responsive transcriptional regulator of methionine metabolism, LysR family
